Source: MetaCyc pathway diagram

Processes:
1. UDP-N-acetyl-α-D-glucosamine + phosphoenolpyruvate => phosphate + UDP-N-acetyl-α-D-glucosamine-enolpyruvate
   catalysed by: MurA; MurA (inhibited by fosfomycin, UDP-N-acetyl-α-D-muramate, UDP-N-acetyl-α-D-glucosamine 3'-phosphate, bromoacetate); MurA (inhibited by fosfomycin); MurZ (inhibited by fosfomycin)
2. UDP-N-acetyl-α-D-glucosamine-enolpyruvate + NADPH + H+ => UDP-N-acetyl-α-D-muramate + NADP+
   catalysed by: MurB
3. UDP-N-acetyl-α-D-muramate + ATP + ala => ADP + UDP-N-acetyl-α-D-muramoyl-L-alanine + H+ + phosphate
   catalysed by: MurC; MurC (needs or is activated by Mn2+, Mg2+) (inhibited by 3-nitrilo-L-alanine, 3-chloro-L-alanine, β-fluoro-L-alanine)
4. glu <=> D-glt
   catalysed by: MurI (needs or is activated by UDP-N-acetyl-α-D-muramoyl-L-alanine); MurI (inhibited by 3-chloro-D-alanine); MurI
5. D-glt + ATP + UDP-N-acetyl-α-D-muramoyl-L-alanine => H+ + phosphate + ADP + UDP-N-acetyl-α-D-muramoyl-L-alanyl-D-glutamate
   catalysed by: MurD; MurD (needs or is activated by Mg2+, Mn2+, Co2+); MurD (needs or is activated by K+, Mg2+) (inhibited by phosphate, UDP-N-acetyl-α-D-muramoyl-L-alanyl-D-glutamate, DDP-N-acetylmuramoyl-L-alanyl-D-glutamate)
6. UDP-N-acetyl-α-D-muramoyl-L-alanyl-D-glutamate + meso-diaminopimelate + ATP => H+ + phosphate + ADP + UDP-N-acetyl-α-D-muramoyl-L-alanyl-γ-D-glutamyl-meso-2,6-diaminopimelate
   catalysed by: MurE (needs or is activated by phosphate, K+) (inhibited by UDP-N-acetyl-α-D-muramoyl-L-alanine, UDP-N-acetyl-α-D-muramoyl-L-alanyl-γ-D-glutamyl-meso-2,6-diaminopimelate, N-acetylmuramate(alpha-methyl)-L-alanyl-D-glutamate, UDP, UDP-N-acetyl-α-D-muramate, 1-phospho-N-acetylmuramoyl-L-alanyl-D-glutamate, N-acetylmuramate(beta-methyl)-L-alanyl-D-glutamate, UDP-N-acetyl-α-D-glucosamine); MurE
7. 2 D-ala + ATP => phosphate + D-alanyl-D-alanine + ADP + H+
   catalysed by: DdlA (inhibited by D-cycloserine, D-alanyl-D-alanine, an aminoalkylphosphinate); Ddl (needs or is activated by K+) (inhibited by D-cycloserine); DdlB (inhibited by D-alanyl-D-alanine, D-cycloserine, an aminoalkylphosphinate); Ddl (inhibited by D-cycloserine)
8. UDP-N-acetyl-α-D-muramoyl-L-alanyl-γ-D-glutamyl-meso-2,6-diaminopimelate + D-alanyl-D-alanine + ATP => ADP + H+ + phosphate + UDP-N-acetyl-α-D-muramoyl-L-alanyl-γ-D-glutamyl-meso-2,6-diaminopimeloyl-D-alanyl-D-alanine
   catalysed by: MurF (inhibited by a UDP-N-acetylmuramoyl-pentapeptide, a DDP-N-acetylmuramoyl-pentapeptide); MurF
9. UDP-N-acetyl-α-D-muramoyl-L-alanyl-γ-D-glutamyl-meso-2,6-diaminopimeloyl-D-alanyl-D-alanine + trans,octacis-decaprenyl phosphate => decaprenyl-diphospho-N-acetylmuramoyl-pentapeptide + UMP
   catalysed by: MraY
10. UDP-N-acetyl-α-D-glucosamine + decaprenyl-diphospho-N-acetylmuramoyl-pentapeptide => H+ + decaprenyl-pyrophosphoryl-(N-acetylglucosamine)-N-acetylmuramyl-(pentapeptide) + UDP
   catalysed by: MurG
11. 2 decaprenyl-pyrophosphoryl-(N-acetylglucosamine)-N-acetylmuramyl-(pentapeptide) => H+ + a peptidoglycan dimer (mycobacteria) + mono-trans,octa-cis-decaprenyl diphosphate
   catalysed by: PBP1
12. 2 a peptidoglycan dimer (mycobacteria) + 4 H2O => 4 D-ala + a peptidoglycan with D,D cross-links (mycobacteria) + H+ + mono-trans,octa-cis-decaprenyl diphosphate
   catalysed by: PBP1
13. 4 H2O + 2 a peptidoglycan dimer (mycobacteria) => mono-trans,octa-cis-decaprenyl diphosphate + H+ + 4 D-ala + a peptidoglycan with L,D cross-links (mycobacteria)
   catalysed by: Ldt
14. 2 lipid II (meso diaminopimelate containing) => di-trans,octa-cis-undecaprenyl diphosphate + 2 lipid II (meso diaminopimelate containing)
   catalysed by: PBP1

This is the pathway peptidoglycan biosynthesis III (mycobacteria)

Identifier: PWY-6385
